# PPP3CC
Type: protein
Organism: Homo sapiens
Identifier: P48454
Protein name: Serine/threonine-protein phosphatase 2B catalytic subunit gamma isoform

Targets:
1. PPP3CC up-regulates MEF2C (indirect). PMID 11062529
2. PPP3CC up-regulates the activity of BAD by dephosphorylation at Ser99, Ser75. PMID 10195903
3. PPP3CC up-regulates the activity of DNM1L by dephosphorylation at Ser637. PMID 18838687
4. PPP3CC up-regulates the activity of KSR2 by dephosphorylation at Ser313, Ser198, Thr290. PMID 19560418
5. PPP3CC up-regulates the activity of NFATC2 by dephosphorylation at Ser180, Ser175, Ser217, Ser213, Ser168, Ser326, Ser276, Ser177, Ser172, Ser221, Ser280, Ser174, Ser268, Ser274, Ser171. PMID 11030334
6. PPP3CC up-regulates NFATC2 by dephosphorylation. PMID 18676376
7. PPP3CC destabilizes FLNA by dephosphorylation at Ser2152. PMID 16442073
8. PPP3CC acts, with unknown effect, on DNM2 by dephosphorylation at Ser764. PMID 20496096
9. PPP3CC acts, with unknown effect, on PPP1R1A by dephosphorylation at Ser67. PMID 11278334
10. PPP3CC up-regulates NFATC1 by relocalization. PMID 18676376, PMID 11062529
11. PPP3CC up-regulates NFATC2 by relocalization. PMID 11062529
12. PPP3CC increases the expression of IL6 by transcriptional regulation (indirect). PMID 18177723